Organism: Treponema pallidum (strain DSM 117211 / Nichols)

Sub-pathway: glycine from L-serine
Step 1 of 1: Serine hydroxymethyltransferase, gene glyA (TP_0329), UniProt O83349, EC 2.1.2.1
  (6R)-5,10-methylene-5,6,7,8-tetrahydrofolate + glycine + H2O = (6S)-5,6,7,8-tetrahydrofolate + L-serine [RHEA:15481]
  Cofactors: pyridoxal 5'-phosphate
  Location: Cytoplasm
  Evidence for the pathway: by sequence model

Pathway: glycine biosynthesis (amino-acid biosynthesis) in Treponema pallidum (strain DSM 117211 / Nichols).
